# hsa-miR-367-3p

Organism: Homo sapiens
Source: DIANA-TarBase

Experimentally supported targets (8):
ARL5B, IRF2BP2, MDM2, PTP4A1, QSER1, STC1, TIMM17A, YOD1
